First-line treatments for KRAS-mutant non-small cell lung cancer: current state and future perspectives
First-line treatments for KRAS-mutant non-small cell lung cancer: current state and future perspectives. Qi He, et al. Cancer Biol Ther. 2024 Dec 16;26(1). PMC11651285, F1

The KRAS signaling pathway

Text mining of the figure suggests these Homo sapiens genes: EGFR, GRB2, MTOR
